Organism: Bos taurus
Type: enzyme
EC: 3.2.1.18
General function: Involved in exo-alpha-sialidase activity
Specific function: Catalyzes the removal of sialic acid (N-acetylneuraminic acid) moities from glycoproteins and glycolipids. To be active, it is strictly dependent on its presence in the multienzyme complex. Appears to have a preference for alpha 2-3 and alpha 2-6 sialyl linkage (By similarity).

## Associated metabolites
N-Acetylneuraminic acid

Protein: Sialidase-1 (gene NEU1, UniProt A6BMK7, BMDBP00952)